Data on one enzyme class from the literature (BRENDA) (part 6 of 6)
Reaction: UDP-alpha-D-glucose + 2 NAD+ + H2O = UDP-alpha-D-glucuronate + 2 NADH + 2 H+

Purification:
- by nickel affinity and gel filtration; Burkholderia cenocepacia J2315 [Loutet 2009]
- by nickel-NTA chromatography; Homo sapiens [Huang 2009]
- calf; Bos taurus [Strominger 1957]
- partial; Lilium longiflorum, Papiliotrema laurentii, Rattus norvegicus [Davies 1972, Ankel 1966, Reen 1993]
- recombinant; Streptococcus pyogenes [Campbell 1997]
- recombinant CBD- and poly-His-tagged enzyme by ultracentrifugation and nickel affinity chromatography; Haloferax volcanii, Halobacterium salinarum [Kandiba 2016]
- recombinant enzyme; Xenopus laevis [Vigetti 2006]
- recombinant enzyme, simple purification method; Granulibacter bethesdensis [Wei 2015]
- recombinant glutathione-S-transferase fusion protein; Escherichia coli [Sieberth 1995]
- recombinant His6-tagged BceC from Escherichia coli by affinity chromatography; Burkholderia cepacia [Rocha 2010]
- recombinant His6-tagged enzyme from Escherichia coli by nickel affinity chromatography to over 95% purity; Sphingomonas elodea [Barbas 2013]
- recombinant His6-tagged enzyme from Escherichia coli strain BL21(DE3) by nickel affinity chromatography; Sphingomonas sanxanigenens [Wu 2015]
- recombinant His6-tagged UGDH from Escherichia coli by nickel affinity chromatography; Homo sapiens [Wei 2009]
- recombinant N-terminally His6-tagged wild-type and mutant enzymes from Escherichia coli strain Rosetta2(DE3)pLysS by nickel affinity chromatography and dialysis; Homo sapiens [Hyde 2013]

Application:
- agriculture (changes in the mRNA level during peach fruit development correspond to changes in the amount of cell wall material and the cell wall uronic acid content. These are greater in the fruits of the commercial cultivars compared with the Japanese native peach cultivars, and the expression of enzyme is higher in the fruits of the commercial cultivars); Prunus persica [Sato 2013]
- medicine (UGDH content in prostatic acini is a novel candidate biomarker that may complement the development of a multi-biomarker panel for detecting prostate cancer within the tumor adjacent field on a histologically normal biopsy specimen); Homo sapiens [Huang 2009]
- medicine (biallelic mutations in UGDH cause developmental epileptic encephalopathy. In 36 cases from 25 families presenting with epileptic encephalopathy with developmental delay and hypotonia, mutations either impair UGDH stability, oligomerization, or enzymatic activity. In vitro, patient-derived cerebral organoids are smaller with a reduced number of proliferating neuronal progenitors); Homo sapiens [Hengel 2020]
- medicine (expression of UDP-glucose dehydrogenase is up-regulated in highly metastatic ovarian cancer TOV-21G cells, but not in normal adjacent tissue. RNAi-mediated silencing results in a significant decrease in metastatic ability in transwell migration, transwell invasion and wound healing assays. The knockdown of UGDH causes cell cycle arrest in the G0/G1 phase and induces a massive decrease of tumour formation rate in vivo. UGDH-depletion leads to the down-regulation of epithelial-mesenchymal transition-related markers as well as MMP2, and inactivation of the ERK/MAPK pathway); Homo sapiens [Lin 2020]
- medicine (high UGDH expression is associated with decreased patient survival in poor-prognosis breast cancer subsets); Homo sapiens [Teoh 2020]
- medicine (knocking out UGDH in highly metastatic 6DT-1 breast cancer cells impairs migration ability without affecting in vitro proliferation. UGDH-KO results in significantly decreased metastatic capacity in vivo when the cells are orthotopically injected in syngeneic mice); Mus musculus [Teoh 2020]
- medicine (manipulation of UGDH activity by hexamer stabilization may offer therapeutic options in cancer and other pathologies); Homo sapiens [Hyde 2013]
- medicine (possibility that gallic acid and quercetin may modulate human breast cancer cell proliferation by inhibiting UGDH); Homo sapiens [Hwang 2008]
- medicine (shRNA-mediated knockdown of UGDH inhibits breast cancer invasion, colony formation, and tumor growth); Homo sapiens [Arnold 2020]
- medicine epirubicin accumulation increases and apoptosis decreases during UGDH knockdown. Hyaluronan-coated matrix increases and a positive modulation of autophagy is detected. Higher levels of UGDH are correlated with worse prognosis in triple-negative breast cancer patients that receive chemotherapy. High expression of UGDH is found in tumoral tissue from HER2--patients. UGDH knockdown contributes to epirubicin resistance; Homo sapiens [Vitale 2021]
- molecular biology (the high activity combined with the simple purification procedure used make GbUGD a valuable alternative biocatalyst for the synthesis of UDP-glucuronic acid or the development of NAD+ regeneration systems); Granulibacter bethesdensis [Wei 2015]
- pharmacology (target for inhibitor design); Streptococcus pyogenes [Campbell 1997]
- synthesis (the high activity combined with the simple purification procedure used make GbUGD a valuable alternative biocatalyst for the synthesis of UDP-glucuronic acid or the development of NAD+ regeneration systems); Granulibacter bethesdensis [Wei 2015]
- synthesis (use of recombinant Triton-permeabilized cells of Schizosaccharomyces pombe to synthesize UDP-glucuronic acid with 100 % yield and selectivity. 5 mM UDP-glucose are converted into 5 mM UDP-glucuronic acid within 3 h); Homo sapiens [Weyler 2016]

Enzyme: EC 1.1.1.22: UDP-glucose 6-dehydrogenase.
Names used:
- ADH-like UDP-glucose dehydrogenase; Nicotiana tabacum [Bindschedler 2005]
- AglM; Haloferax volcanii [Yurist-Doutsch 2010, Kandiba 2016]
- BceC; Burkholderia cepacia [Rocha 2010, Rocha 2011]
- Cj1441c; Campylobacter jejuni subsp. jejuni [Riegert 2021]
- dual specificity UDP-glucose dehydrogenase; Nicotiana tabacum [Bindschedler 2005]
- GbUGD; Granulibacter bethesdensis [Wei 2015]
- GH_D12G1806; Gossypium hirsutum [Jia 2020]
- HasB; Streptococcus pyogenes M1 GAS [Cole 2012]
- HasB2; Streptococcus pyogenes [Cole 2012]
- HVO_1531; Haloferax volcanii [Kandiba 2016]
- HVO_1531 (locus name); Haloferax volcanii [Yurist-Doutsch 2010]
- jekyll m151; Danio rerio [Hengel 2020]
- kfiD; Campylobacter jejuni subsp. jejuni [Riegert 2021]
- PA2022; Pseudomonas aeruginosa [Hung 2007]
- PA3559; Pseudomonas aeruginosa [Hung 2007]
- PH02Gene21682; Phyllostachys edulis [Yang 2020]
- sqv-4; Caenorhabditis elegans [Hwang 2002, Beattie 2019]
- UDG1; Halobacterium salinarum [Kandiba 2016]
- UDP-GDH; Pyrobaculum islandicum [Sakuraba 2012]
- UDP-GlcDH; Streptococcus equi subsp. zooepidemicus [Sheng 2009]
- UDP-GlcDHase; Phoma herbarum [Zhou 2011]
- UDP-glucose dehydrogenase; Homo sapiens, Streptococcus equi subsp. zooepidemicus, Burkholderia cenocepacia J2315, Arabidopsis thaliana, Burkholderia cepacia, Proteus mirabilis, Pyrobaculum islandicum, Haloferax volcanii, Sphingomonas sanxanigenens, Sphingomonas elodea, Larix gmelinii, Escherichia coli, Halobacterium salinarum, Granulibacter bethesdensis [Lee 2009, Hwang 2008, Huang 2009, Sheng 2009, Loutet 2009, Siddique 2009, Rocha 2010, Jiang 2010, Wei 2009, Sakuraba 2012, Satomura 2011, Yurist-Doutsch 2010, Wu 2015, Barbas 2013, Li 2017, Mainprize 2013, Hyde 2013, Kandiba 2016, Wei 2015]
- UDPDH; Aliivibrio fischeri [Ariyakumar 2009]
- UDPG-DH; Sphingomonas elodea [Granja 2007]
- UDPGD; Oryctolagus cuniculus [Beauchef 2005]
- UDPGDH; Nicotiana tabacum, Zea mays [Bindschedler 2005, Kaerkoenen 2006]
- UDPGDH-A; Zea mays [Kaerkoenen 2005]
- UDPGDH-B; Zea mays [Kaerkoenen 2005]
- UDPglucose dehydrogenase; Granulibacter bethesdensis [Wei 2015]
- Ugd; Burkholderia cenocepacia J2315, Proteus mirabilis, Escherichia coli [Loutet 2009, Jiang 2010, Mainprize 2013]
- UGD1; Prunus persica [Sato 2013]
- Ugd2; Acinetobacter baumannii [Kasimova 2018]
- UgdG; Sphingomonas sanxanigenens, Sphingomonas elodea [Wu 2015, Barbas 2013]
- UGDH; Homo sapiens, Xenopus laevis, Larix gmelinii, Caenorhabditis elegans, Streptococcus equi subsp. zooepidemicus [Huh 2004, Huh 2005a, Huh 2005b, Vigetti 2006, Lee 2009, Hwang 2008, Huang 2009, Wei 2009, Sennett 2011, Li 2017, Hyde 2013, Beattie 2019, Weyler 2016, Chen 2019]
- UGDH4; Phyllostachys edulis [Yang 2020]
- uridine diphosphate glucose-6-dehydrogenase; Aliivibrio fischeri [Ariyakumar 2009]
- uridine diphosphate-glucose dehydrogenase; Homo sapiens [Huang 2009]
- uridine-5'-diphosphoglucose dehydrogenase; Burkholderia cepacia [Rocha 2010]
- uridyl phosphate dehydrogenase; Aliivibrio fischeri [Ariyakumar 2009]
- VNG1048G; Halobacterium salinarum [Kandiba 2016]
- VNG_1048G; Halobacterium salinarum [Kandiba 2016]

References:
[Davies 1972] Davies, M.D.; Dickinson, D.B. Properties of uridine diphosphoglucose dehydrogenase from pollen of Lilium longiflorum (1972), Arch. Biochem. Biophys., 152, 53-61.
[Ankel 1966] Ankel, H.; Ankel, E.; Feingold, D.S. Biosynthesis of uridine diphosphate D-xylose. 3. Uridine diphosphate D-glucose dehydrogenase of Cryptococcus laurentii (1966), Biochemistry, 5, 1864-1869.
[Strominger 1957] Strominger, J.L.; Maxwell, E.S.; Axelrod, J.; Kalckar, H.M. Enzymatic formation of uridine diphosphoglucuronic acid (1957), J. Biol. Chem., 224, 79-90.
[Campbell 1997] Campbell, R.E.; Sala, R.F.; van de Rijn, I.; Tanner, M.E. Properties and kinetic analysis of UDP-glucose dehydrogenase from group A streptococci (1997), J. Biol. Chem., 272, 3416-3422.
[Reen 1993] Reen, R.K.; Jamwal, D.S.; Taneja, S.C.; Koul, J.L.; Dubey, R.K.; Wiebel, F.J.; Singh, J. Impairment of UDP-glucose dehydrogenase and glucuronidation activities in liver and small intestine of rat and guinea pig in vitro by piperine (1993), Biochem. Pharmacol., 46, 229-238.
[Sieberth 1995] Sieberth, V.; Rigg, G.P.; Roberts, I.S.; Jann, K. Expression and characterization of UDPGlc dehydrogenase (Kfid), which is encoded in the type-specific region 2 of the Escherichia coli K5 capsule genes (1995), J. Bacteriol., 177, 4562-4565.
[Huh 2004] Huh, J.W.; Yoon, H.Y.; Lee, H.J.; Choi, W.B.; Yang, S.J.; Cho, S.W. Importance of Gly-13 for the coenzyme binding of human UDP-glucose dehydrogenase (2004), J. Biol. Chem., 279, 37491-37498.
[Hwang 2002] Hwang, H.Y.; Horvitz, H.R. The Caenorhabditis elegans vulval morphogenesis gene sqv-4 encodes a UDP-glucose dehydrogenase that is temporally and spatially regulated (2002), Proc. Natl. Acad. Sci. USA, 99, 14224-14229.
[Bindschedler 2005] Bindschedler, L.V.; Wheatley, E.; Gay, E.; Cole, J.; Cottage, A.; Bolwell, G.P. Characterisation and expression of the pathway from UDP-glucose to UDP-xylose in differentiating tobacco tissue (2005), Plant Mol. Biol., 57, 285-301.
[Beauchef 2005] Beauchef, G.; Kypriotou, M.; Chadjichristos, C.; Widom, R.L.; Poree, B.; Renard, E.; Moslemi, S.; Wegrowski, Y.; Maquart, F.X.; Pujol, J.P.; Galera, P. c-Krox down-regulates the expression of UDP-glucose dehydrogenase in chondrocytes (2005), Biochem. Biophys. Res. Commun., 333, 1123-1131.
[Kaerkoenen 2005] Kaerkoenen, A.; Murigneux, A.; Martinant, J.P.; Pepey, E.; Tatout, C.; Dudley, B.J.; Fry, S.C. UDP-glucose dehydrogenases of maize: a role in cell wall pentose biosynthesis (2005), Biochem. J., 391, 409-415.
[Huh 2005a] Huh, J.W.; Lee, H.J.; Choi, M.M.; Yang, S.J.; Yoon, S.Y.; Kim, D.W.; Kim, S.Y.; Choi, S.Y.; Cho, S.W. Identification of a UDP-glucose-binding site of human UDP-glucose dehydrogenase by photoaffinity labeling and cassette mutagenesis (2005), Bioconjug. Chem., 16, 710-716.
[Huh 2005b] Huh, J.W.; Choi, M.M.; Yang, S.J.; Yoon, S.Y.; Choi, S.Y.; Cho, S.W. Inhibition of human UDP-glucose dehydrogenase expression using siRNA expression vector in breast cancer cells (2005), Biotechnol. Lett., 27, 1229-1232.
[Vigetti 2006] Vigetti, D.; Ori, M.; Viola, M.; Genasetti, A.; Karousou, E.; Rizzi, M.; Pallotti, F.; Nardi, I.; Hascall, V.C.; De Luca, G.; Passi, A. Molecular cloning and characterization of UDP-glucose dehydrogenase from the amphibian Xenopus laevis and its involvement in hyaluronan synthesis (2006), J. Biol. Chem., 281, 8254-8263.
[Kaerkoenen 2006] Kaerkoenen, A.; Fry, S.C. Novel characteristics of UDP-glucose dehydrogenase activities in maize: non-involvement of alcohol dehydrogenases in cell wall polysaccharide biosynthesis (2006), Planta, 223, 858-870.
[Granja 2007] Granja, A.T.; Popescu, A.; Marques, A.R.; Sa-Correia, I.; Fialho, A.M. Biochemical characterization and phylogenetic analysis of UDP-glucose dehydrogenase from the gellan gum producer Sphingomonas elodea ATCC 31461 (2007), Appl. Microbiol. Biotechnol., 76, 1319-1327.
[Hung 2007] Hung, R.J.; Chien, H.S.; Lin, R.Z.; Lin, C.T.; Vatsyayan, J.; Peng, H.L.; Chang, H.Y. Comparative analysis of two UDP-glucose dehydrogenases in Pseudomonas aeruginosa PAO1 (2007), J. Biol. Chem., 282, 17738-17748.
[Lee 2009] Lee, H.S.; Son, Y.J.; Chong, S.H.; Bae, J.Y.; Leem, C.H.; Jang, Y.J.; Choe, H. Computational analysis of the quaternary structural changes induced by point mutations in human UDP-glucose dehydrogenase (2009), Arch. Biochem. Biophys., 486, 35-43.
[Hwang 2008] Hwang, E.Y.; Huh, J.W.; Choi, M.M.; Choi, S.Y.; Hong, H.N.; Cho, S.W. Inhibitory effects of gallic acid and quercetin on UDP-glucose dehydrogenase activity (2008), FEBS Lett., 582, 3793-3797.
[Ariyakumar 2009] Ariyakumar, D.S.; Nishiguchi, M.K. Characterization of two host-specific genes, mannose-sensitive hemagglutinin (mshA) and uridyl phosphate dehydrogenase (UDPDH) that are involved in the Vibrio fischeri-Euprymna tasmanica mutualism (2009), FEMS Microbiol. Lett., 299, 65-73.
[Huang 2009] Huang, D.; Casale, G.P.; Tian, J.; Lele, S.M.; Pisarev, V.M.; Simpson, M.A.; Hemstreet, G.P. UDP-glucose dehydrogenase as a novel field-specific candidate biomarker of prostate cancer (2009), Int. J. Cancer, 126, 315-327.
[Sheng 2009] Sheng, J.Z.; Ling, P.X.; Zhu, X.Q.; Guo, X.P.; Zhang, T.M.; He, Y.L.; Wang, F.S. Use of induction promoters to regulate hyaluronan synthase and UDP-glucose-6-dehydrogenase of Streptococcus zooepidemicus expression in Lactococcus lactis: a case study of the regulation mechanism of hyaluronic acid polymer (2009), J. Appl. Microbiol., 107, 136-144.
[Loutet 2009] Loutet, S.A.; Bartholdson, S.J.; Govan, J.R.; Campopiano, D.J.; Valvano, M.A. Contributions of two UDP-glucose dehydrogenases to viability and polymyxin B resistance of Burkholderia cenocepacia (2009), Microbiology, 155, 2029-2039.
[Siddique 2009] Siddique, S.; Endres, S.; Atkins, J.M.; Szakasits, D.; Wieczorek, K.; Hofmann, J.; Blaukopf, C.; Urwin, P.E.; Tenhaken, R.; Grundler, F.M.; Kreil, D.P.; Bohlmann, H. Myo-inositol oxygenase genes are involved in the development of syncytia induced by Heterodera schachtii in Arabidopsis roots (2009), New Phytol., 184, 457-472.
[Rocha 2010] Rocha, J.; Popescu, A.O.; Sa-Correia, I.; Fialho, A.M.; Frazao, C. Cloning, expression, purification, crystallization and preliminary crystallographic studies of BceC, a UDP-glucose dehydrogenase from Burkholderia cepacia IST408 (2010), Acta Crystallogr. Sect. F, 66, 269-271.
[Jiang 2010] Jiang, S.S.; Lin, T.Y.; Wang, W.B.; Liu, M.C.; Hsueh, P.R.; Liaw, S.J. Characterization of UDP-glucose dehydrogenase and UDP-glucose pyrophosphorylase mutants of Proteus mirabilis: defectiveness in polymyxin B resistance, swarming, and virulence (2010), Antimicrob. Agents Chemother., 54, 2000-2009.
[Wei 2009] Wei, Q.; Galbenus, R.; Raza, A.; Cerny, R.L.; Simpson, M.A.; Cancer Res. 69, 2332-2339 (2009) Androgen-stimulated UDP-glucose dehydrogenase expression limits prostate androgen availability without impacting hyaluronan levels
[Sakuraba 2012] Sakuraba, H.; Kawai, T.; Yoneda, K.; Ohshima, T. Structure of a UDP-glucose dehydrogenase from the hyperthermophilic archaeon Pyrobaculum islandicum (2012), Acta Crystallogr. Sect. F, 68, 1003-1007.
[Satomura 2011] Satomura, T.; Kusumi, K.; Ohshima, T.; Sakuraba, H. Identification and characterization of UDP-glucose dehydrogenase from the hyperthermophilic archaon, Pyrobaculum islandicum (2011), Biosci. Biotechnol. Biochem., 75, 2049-2051.
[Sennett 2011] Sennett, N.C.; Kadirvelraj, R.; Wood, Z.A. Conformational flexibility in the allosteric regulation of human UDP-alpha-D-glucose 6-dehydrogenase (2011), Biochemistry, 50, 9651-9663.
[Rocha 2011] Rocha, J.; Popescu, A.O.; Borges, P.; Mil-Homens, D.; Moreira, L.M.; Sa-Correia, I.; Fialho, A.M.; Frazao, C. Structure of Burkholderia cepacia UDP-glucose dehydrogenase (UGD) BceC and role of Tyr10 in final hydrolysis of UGD thioester intermediate (2011), J. Bacteriol., 193, 3978-3987.
[Cole 2012] Cole, J.N.; Aziz, R.K.; Kuipers, K.; Timmer, A.M.; Nizet, V.; van Sorge, N.M. A conserved UDP-glucose dehydrogenase encoded outside the hasABC operon contributes to capsule biogenesis in group A Streptococcus (2012), J. Bacteriol., 194, 6154-6161.
[Zhou 2011] Zhou, T.; Song, Y.; Feng, M.; Tan, R. Cloning, expression and biochemical characterization of UDP-glucose 6-dehydrogenase, a key enzyme in the biosynthesis of an anti-tumor polysaccharide from the marine fungus Phoma herbarum YS4108 (2011), Process Biochem., 46, 2263-2268.
[Sato 2013] Sato, K.; Hihara, E.; Yamaguchi, M.; Kanahama, K.; Kanayama, Y. Possible role of a peach homolog of UDP-glucose dehydrogenase in fruit development (2013), Sci. Hortic., 150, 195-200.
[Yurist-Doutsch 2010] Yurist-Doutsch, S.; Magidovich, H.; Ventura, V.V.; Hitchen, P.G.; Dell, A.; Eichler, J. N-glycosylation in Archaea: on the coordinated actions of Haloferax volcanii AglF and AglM (2010), Mol. Microbiol., 75, 1047-1058.
[Wu 2015] Wu, M.; Huang, H.; Li, G.; Zhou, J.; Ma, T. Biochemical characterization and functional analysis of Udp-glucose dehydrogenase, in the synthesis of biopolymer Ss from Sphingomonas sanxanigenens NX02 (2015), Appl. Biochem. Microbiol., 51, 27-33.
[Barbas 2013] Barbas, A.; Popescu, A.; Frazao, C.; Arraiano, C.; Fialho, A. Rossmann-fold motifs can confer multiple functions to metabolic enzymes: RNA binding and ribonuclease activity of a UDP-glucose dehydrogenase (2013), Biochem. Biophys. Res. Commun., 430, 218-224.
[Li 2017] Li, N.; Chen, L.; Li, X.; Li, Q.; Zhang, W.; Takechi, K.; Takano, H.; Lin, X. Overexpression of UDP-glucose dehydrogenase from Larix gmelinii enhances growth and cold tolerance in transgenic Arabidopsis thaliana (2017), Biol. Plant., 61, 95-105.
[Mainprize 2013] Mainprize, I.L.; Bean, J.D.; Bouwman, C.; Kimber, M.S.; Whitfield, C.; J. Biol. Chem. 288, 23064-23074 (2013) The UDP-glucose dehydrogenase of Escherichia coli K-12 displays substrate inhibition by NAD that is relieved by nucleotide triphosphates
[Hyde 2013] Hyde, A.S.; Thelen, A.M.; Barycki, J.J.; Simpson, M.A. UDP-glucose dehydrogenase activity and optimal downstream cellular function require dynamic reorganization at the dimer-dimer subunit interfaces (2013), J. Biol. Chem., 288, 35049-35057.
[Kandiba 2016] Kandiba, L.; Eichler, J. AglM and VNG1048G, two haloarchaeal UDP-glucose dehydrogenases, show different salt-related behaviors (2016), Life, 6, pii: E31.
[Wei 2015] Wei, S.; Kulinich, A.; Duan, X.C.; Liu, L.; Voglmeir, J. Discovery and biochemical characterization of UDP-glucose dehydrogenase from Granulibacter bethesdensis (2015), Protein Pept. Lett., 22, 628-634.
[Beattie 2019] Beattie, N.R.; Keul, N.D.; Hicks Sirmans, T.N.; McDonald, W.E.; Talmadge, T.M.; Taujale, R.; Kannan, N.; Wood, Z.A. Conservation of atypical allostery in C. elegans UDP-glucose dehydrogenase (2019), ACS omega, 4, 16318-16329 .
[Riegert 2021] Riegert, A.; Raushel, F. Functional and structural characterization of the UDP-glucose dehydrogenase involved in capsular polysaccharide biosynthesis from Campylobacter jejuni (2021), Biochemistry, 60, 725-734 .
[Vitale 2021] Vitale, D.L.; Caon, I.; Parnigoni, A.; Sevic, I.; Spinelli, F.M.; Icardi, A.; Passi, A.; Vigetti, D.; Alaniz, L. Initial identification of UDP-glucose dehydrogenase as a prognostic marker in breast cancer patients, which facilitates epirubicin resistance and regulates hyaluronan synthesis in MDA-MB-231 cells (2021), Biomolecules, 11, 246 .
[Weyler 2016] Weyler, C.; Bureik, M.; Heinzle, E. Selective oxidation of UDP-glucose to UDP-glucuronic acid using permeabilized Schizosaccharomyces pombe expressing human UDP-glucose 6-dehydrogenase (2016), Biotechnol. Lett., 38, 477-481 .
[Teoh 2020] Teoh, S.T.; Ogrodzinski, M.P.; Lunt, S.Y. UDP-glucose 6-dehydrogenase knockout impairs migration and decreases in vivo metastatic ability of breast cancer cells (2020), Cancer Lett., 492, 21-30 .
[Jia 2020] Jia, T.; Ge, Q.; Zhang, S.; Zhang, Z.; Liu, A.; Fan, S.; Jiang, X.; Feng, Y.; Zhang, L.; Niu, D.; Huang, S.; Gong, W.; Yuan, Y.; Shang, H. UDP-glucose dehydrogenases identification, expression, and function analyses in upland cotton (Gossypium hirsutum) (2020), Front. Genet., 11, 597890 .
[Kasimova 2018] Kasimova, A.; Kenyon, J.; Arbatsky, N.; Shashkov, A.; Popova, A.; Shneider, M.; Knirel, Y.; Hall, R. Acinetobacter baumannii K20 and K21 capsular polysaccharide structures establish roles for UDP-glucose dehydrogenase Ugd2, pyruvyl transferase Ptr2 and two glycosyltransferases (2018), Glycobiology, 28, 876-884 .
[Chen 2019] Chen, J.; Yu, Y.; Gao, J.; Yang, S. UDP-glucose dehydrogenase The first-step oxidation is an NAD+-dependent bimolecular nucleophilic substitution reaction (SN2) (2019), Int. J. Biol. Sci., 15, 341-350 .
[Lin 2020] Lin, L.H.; Chou, H.C.; Chang, S.J.; Liao, E.C.; Tsai, Y.T.; Wei, Y.S.; Chen, H.Y.; Lin, M.W.; Wang, Y.S.; Chien, Y.A.; Yu, X.R.; Chan, H.L. Targeting UDP-glucose dehydrogenase inhibits ovarian cancer growth and metastasis (2020), J. Cell. Mol. Med., 24, 11883-11902 .
[Hengel 2020] Hengel, H.; Bosso-Lefevre, C.; Grady, G.; Szenker-Ravi, E.; Li, H.; Pierce, S.; Lebigot, E.; Tan, T.T.; Eio, M.Y.; Narayanan, G.; Utami, K.H.; Yau, M.; Handal, N.; Deigendesch, W.; Keimer, R.; Marzouqa, H.M.; Gunay-Aygun, M.; Muriello, M.J.; Verhelst, H.; Weckhuysen, S.; Mahida, S.; Naidu, S.; Thomas, T.G. Loss-of-function mutations in UDP-glucose 6-dehydrogenase cause recessive developmental epileptic encephalopathy (2020), Nat. Commun., 11, 595 .
[Arnold 2020] Arnold, J.M.; Gu, F.; Ambati, C.R.; Rasaily, U.; Ramirez-Pena, E.; Joseph, R.; Manikkam, M.; San Martin, R.; Charles, C.; Pan, Y.; Chatterjee, S.S.; Den Hollander, P.; Zhang, W.; Nagi, C.; Sikora, A.G.; Rowley, D.; Putluri, N.; Zhang, X.H.; Karanam, B.; Mani, S.A.; Sreekumar, A. UDP-glucose 6-dehydrogenase regulates hyaluronic acid production and promotes breast cancer progression (2020), Oncogene, 39, 3089-3101 .
[Yang 2020] Yang, Y.; Kang, L.; Wu, R.; Chen, Y.; Lu, C. Genome-wide identification and characterization of UDP-glucose dehydrogenase family genes in moso bamboo and functional analysis of PeUGDH4 in hemicellulose synthesis (2020), Sci. Rep., 10, 10124 .